Target: GNAQ
Organism: Homo sapiens
Identifier: P50148
Protein name: Guanine nucleotide-binding protein G(q) subunit alpha

Regulation collected from pathway and interaction resources:
- TBXA2R (Thromboxane A2 receptor) activates GNAQ [BioGRID, HINT, HPRD, KEGG, Lit-BM-17, SIGNOR; PMID 12726995, 23962128, 12399457, 15782186, 20590159, 12193606, 9152406, 15134434, 21940795, 31160049]
- RGS4 (Regulator of G protein signaling 4) inhibits GNAQ [CA1, Cui2007, HINT, HPRD, Wang; PMID 9012799, 10727532, 14634662, 9660808, 9405622]
- BDKRB1 (B1 bradykinin receptor) activates GNAQ [CA1, Cui2007, HPRD, KEGG, SIGNOR, Wang; PMID 11379050, 11713280, 12130679, 31160049]
- CHRM1 (Muscarinic acetylcholine receptor M1) activates GNAQ [CA1, Cui2007, KEGG, KEGG-MEDICUS, SIGNOR, Wang; PMID 1341877, 3110621, 8576109, 31160049]
- AGTR1 (Type-1 angiotensin II receptor) activates GNAQ [Cui2007, KEGG, KEGG-MEDICUS, SIGNOR, SPIKE, Wang; PMID 11313903, 31160049, 17498700]
- CCKBR (Gastrin/cholecystokinin type B receptor) activates GNAQ [HINT, KEGG, SIGNOR, Wang; PMID 34556863, 35672283, 31160049]
- FFAR1 (Free fatty acid receptor 1) activates GNAQ [HINT, HPRD, SIGNOR; PMID 12496284, 12629551, 31160049]
- GRK2 (G protein-coupled receptor kinase 2) inhibits GNAQ [Cui2007, HINT, HPRD, PhosphoPoint, Wang; PMID 10567430, 10727532, 12885252]
- GRM1 (Metabotropic glutamate receptor 1) activates GNAQ [CA1, Cui2007, KEGG, KEGG-MEDICUS, Wang; PMID 12351712, 1320017, 1847995]
- GRPR (Gastrin-releasing peptide receptor) activates GNAQ [HINT, SIGNOR, Wang; PMID 36724251, 17251915, 31160049]
- HTR2A (5-hydroxytryptamine receptor 2A) activates GNAQ [CA1, Cui2007, HPRD, KEGG, SIGNOR, Wang; PMID 6483122, 11916537, 31160049]
- PTGIR (Prostacyclin receptor) activates GNAQ [HINT, HPRD, SIGNOR; PMID 10446129, 11443126, 31160049]
- RGS19 (Regulator of G protein signaling 19) inhibits GNAQ [ACSN, CA1, Cui2007, Wang; PMID 12011974, 20562099, 9012799]
- RGS2 (Regulator of G protein signaling 2) inhibits GNAQ [CA1, Cui2007, HPRD, Wang; PMID 14976183, 9736641, 9405622]
- TSHR (Thyrotropin receptor) activates GNAQ [HPRD, KEGG, KEGG-MEDICUS, NetPath, SIGNOR; PMID 8188646, 17891229, 32698392]
- ADRA1A (Alpha-1A adrenergic receptor) activates GNAQ [CA1, Cui2007, KEGG, SIGNOR, Wang; PMID 1334487, 31160049]
- ADRA1B (Alpha-1B adrenergic receptor) activates GNAQ [HPRD, SIGNOR, Wang; PMID 9481484, 31160049]
- BDKRB2 (B2 bradykinin receptor) activates GNAQ [HINT, KEGG, SIGNOR, Wang; PMID 35132089, 31160049]
- CCKAR (Cholecystokinin receptor type A) activates GNAQ [KEGG, SIGNOR, Wang; PMID 11313903, 31160049]
- CHRM3 (Muscarinic acetylcholine receptor M3) activates GNAQ [HPRD, KEGG, KEGG-MEDICUS, SIGNOR, Wang; PMID 7629074, 31160049]
- CRHR1 (Corticotropin-releasing hormone receptor 1) activates GNAQ [HPRD, SIGNOR; PMID 10598591, 22869609]
- EDNRA (Endothelin-1 receptor) activates GNAQ [KEGG, SIGNOR, Wang; PMID 15475516, 31160049]
- F2RL1 (Proteinase-activated receptor 2) activates GNAQ [CA1, Cui2007, KEGG, SIGNOR, Wang; PMID 9349532, 31160049]
- FFAR2 (Free fatty acid receptor 2) activates GNAQ [HPRD, SIGNOR; PMID 12711604, 31160049]
- FFAR4 (Free fatty acid receptor 4) activates GNAQ [HINT, SIGNOR; PMID 37286793, 31160049]
- GALR2 (Galanin receptor type 2) activates GNAQ [HPRD, SIGNOR; PMID 9685625, 31160049]
- HTR2B (5-hydroxytryptamine receptor 2B) activates GNAQ [HPRD, SIGNOR, Wang; PMID 11916537, 31160049]
- HTR2C (5-hydroxytryptamine receptor 2C) activates GNAQ [HPRD, SIGNOR, Wang; PMID 11916537, 31160049]
- HTR6 (5-hydroxytryptamine receptor 6) activates GNAQ [HPRD, SIGNOR; PMID 12650852, 31160049]
- LPAR1 (Lysophosphatidic acid receptor 1) activates GNAQ [KEGG-MEDICUS, SIGNOR; PMID 20331961, 31160049]
- LPAR3 (Lysophosphatidic acid receptor 3) activates GNAQ [Cui2007, KEGG-MEDICUS, SIGNOR, Wang; PMID 12531543, 31160049]
- NMBR (Neuromedin-B receptor) activates GNAQ [SIGNOR; PMID 31160049, 8026589]
- OXTR (Oxytocin receptor) activates GNAQ [KEGG, SIGNOR, Wang; PMID 30739093, 31160049]
- PTAFR (Platelet-activating factor receptor) activates GNAQ [CA1, Cui2007, SIGNOR, Wang; PMID 8576109, 31160049]
- PTGER1 (Prostaglandin E2 receptor EP1 subtype) activates GNAQ [SIGNOR, Wang; PMID 17251915, 31160049]
- S1PR2 (Sphingosine 1-phosphate receptor 2) activates GNAQ [HPRD, KEGG, SIGNOR; PMID 10488065, 31160049]
- S1PR3 (Sphingosine 1-phosphate receptor 3) activates GNAQ [HPRD, KEGG, SIGNOR; PMID 10488065, 31160049]
- ADORA2A (Adenosine receptor A2a) activates GNAQ [KEGG, SIGNOR; PMID 31160049]
- ADORA2B (Adenosine receptor A2b) activates GNAQ [SIGNOR; PMID 31160049]
- ADRA1D (Alpha-1D adrenergic receptor) activates GNAQ [KEGG, SIGNOR, Wang; PMID 31160049]
- ADRB2 (Beta-2 adrenergic receptor) activates GNAQ [SIGNOR; PMID 31160049]
- AGTR2 (Type-2 angiotensin II receptor) activates GNAQ [SIGNOR; PMID 11313903]
- AVPR1A (Vasopressin V1a receptor) activates GNAQ [SIGNOR, Wang; PMID 31160049]
- AVPR1B (Vasopressin V1b receptor) activates GNAQ [SIGNOR, Wang; PMID 31160049]
- BTK (Tyrosine-protein kinase BTK) acts on GNAQ [HPRD, PhosphoPoint; PMID 9770463]
- CCR5 (C-C chemokine receptor type 5) activates GNAQ [HPRD, KEGG-MEDICUS; PMID 15251452]
- CHRM5 (Muscarinic acetylcholine receptor M5) activates GNAQ [KEGG-MEDICUS, SIGNOR; PMID 31160049]
- CYSLTR1 (Cysteinyl leukotriene receptor 1) activates GNAQ [SIGNOR, Wang; PMID 31160049]
- CYSLTR2 (Cysteinyl leukotriene receptor 2) activates GNAQ [SIGNOR, Wang; PMID 31160049]
- DRD1 (Dopamine receptor D1) activates GNAQ [KEGG, SIGNOR; PMID 31160049]
- DRD5 (Dopamine receptor D5) activates GNAQ [KEGG, SIGNOR; PMID 31160049]
- EDNRB (Endothelin receptor type B) activates GNAQ [SIGNOR, Wang; PMID 31160049]
- F2R (Proteinase-activated receptor 1) activates GNAQ [KEGG, SIGNOR, Wang; PMID 31160049]
- F2RL3 (Proteinase-activated receptor 4) activates GNAQ [SIGNOR, Wang; PMID 31160049]
- FZD3 (Frizzled-3) activates GNAQ [SIGNOR, Wang; PMID 14977528]
- GHSR (Growth hormone secretagogue receptor type 1) activates GNAQ [SIGNOR; PMID 31160049]
- GNRHR (Gonadotropin-releasing hormone receptor) activates GNAQ [KEGG-MEDICUS, SIGNOR, Wang; PMID 31160049]
- GPER1 (G protein-coupled estrogen receptor 1) activates GNAQ [SIGNOR; PMID 22203955]
- GPR119 (Glucose-dependent insulinotropic receptor) activates GNAQ [SIGNOR; PMID 31160049]
- GPR132 (Probable G protein-coupled receptor 132) activates GNAQ [SIGNOR; PMID 31160049]
- GPR17 (Uracil nucleotide/cysteinyl leukotriene receptor) activates GNAQ [SIGNOR; PMID 31160049]
- HCRTR1 (Orexin/Hypocretin receptor type 1) activates GNAQ [SIGNOR; PMID 31160049]
- HCRTR2 (Orexin receptor type 2) activates GNAQ [SIGNOR; PMID 31160049]
- HRH1 (Histamine H1 receptor) activates GNAQ [KEGG, SIGNOR, Wang; PMID 31160049]
- HRH2 (Histamine H2 receptor) activates GNAQ [SIGNOR; PMID 31160049]
- HTR1A (5-hydroxytryptamine receptor 1A) activates GNAQ [SIGNOR; PMID 31160049]
- HTR4 (5-hydroxytryptamine receptor 4) activates GNAQ [SIGNOR; PMID 31160049]
- HTR7 (5-hydroxytryptamine receptor 7) activates GNAQ [SIGNOR; PMID 31160049]
- KDR (Vascular endothelial growth factor receptor 2) acts on GNAQ [HPRD, PhosphoPoint; PMID 12670961]
- KISS1R (KiSS-1 receptor) activates GNAQ [KEGG-MEDICUS, SIGNOR; PMID 31160049]
- LPAR2 (Lysophosphatidic acid receptor 2) activates GNAQ [KEGG-MEDICUS, SIGNOR, Wang; PMID 31160049]
- LPAR4 (Lysophosphatidic acid receptor 4) activates GNAQ [KEGG-MEDICUS, SIGNOR; PMID 31160049]
- LPAR6 (Lysophosphatidic acid receptor 6) activates GNAQ [SIGNOR; PMID 15856019]
- MC1R (Melanocyte-stimulating hormone receptor) activates GNAQ [SIGNOR; PMID 31160049]
- MC3R (Melanocortin receptor 3) activates GNAQ [SIGNOR; PMID 31160049]
- MC4R (Melanocortin receptor 4) activates GNAQ [SIGNOR; PMID 31160049]
- MC5R (Melanocortin receptor 5) activates GNAQ [SIGNOR; PMID 31160049]
- MCHR1 (Melanin-concentrating hormone receptor 1) activates GNAQ [SIGNOR; PMID 31160049]
- MCHR2 (Melanin-concentrating hormone receptor 2) activates GNAQ [SIGNOR; PMID 31160049]
- MLNR (Motilin receptor) activates GNAQ [SIGNOR; PMID 31160049]
- MRGPRX1 (Mas-related G protein-coupled receptor member X1) activates GNAQ [SIGNOR; PMID 31160049]
- MRGPRX2 (Mas-related G protein-coupled receptor member X2) activates GNAQ [SIGNOR; PMID 31160049]
- MTNR1A (Melatonin receptor type 1A) activates GNAQ [SPIKE; PMID 10598579]
- NMUR1 (Neuromedin-U receptor 1) activates GNAQ [SIGNOR; PMID 31160049]
- NMUR2 (Neuromedin-U receptor 2) activates GNAQ [SIGNOR; PMID 31160049]
- NTSR1 (Neurotensin receptor type 1) activates GNAQ [SIGNOR, Wang; PMID 28341345]
- OXGR1 (2-oxoglutarate receptor 1) activates GNAQ [SIGNOR; PMID 31160049]
- P2RY11 (P2Y purinoceptor 11) activates GNAQ [SIGNOR; PMID 31160049]
- P2RY13 (P2Y purinoceptor 13) activates GNAQ [SIGNOR; PMID 31160049]
- PRLHR (Prolactin-releasing peptide receptor) activates GNAQ [SIGNOR; PMID 31160049]
- PTGFR (Prostaglandin F2-alpha receptor) activates GNAQ [SIGNOR, Wang; PMID 31160049]
- PTH1R (Parathyroid hormone/parathyroid hormone-related peptide receptor) activates GNAQ [SIGNOR; PMID 28363951]
- TACR1 (Substance-P receptor) activates GNAQ [SIGNOR, Wang; PMID 31160049]
- TACR2 (Substance-K receptor) activates GNAQ [SIGNOR, Wang; PMID 31160049]
- TACR3 (Neuromedin-K receptor) activates GNAQ [KEGG-MEDICUS, SIGNOR, Wang; PMID 31160049]
- TRHR (Thyrotropin-releasing hormone receptor) activates GNAQ [KEGG-MEDICUS, SIGNOR, Wang; PMID 23248581]
- TUB (Tubby protein homolog) activates GNAQ [Cui2007, HPRD, Wang; PMID 11375483]
- UTS2R (Urotensin-2 receptor) activates GNAQ [SIGNOR; PMID 31160049]
- Signalling regulators without a cited paper, each activates GNAQ: AGA, CXCL12, GNA11 [Cui2007, Wang]; CASR, CXCR4, LPAR5 [KEGG-MEDICUS]; CHRM2, ESR1, ESR2, FZD1, FZD10, FZD2, FZD4, FZD5, FZD6, FZD7, FZD8, FZD9, LHCGR, LTB4R2, PRKACA, PTGER3 [Wang]; GCGR, P2RY1, P2RY2, SLC33A1, SLC52A1, SLC52A2, SNRNP35 [KEGG]; GRM5 [KEGG, KEGG-MEDICUS, Wang]
- Signalling regulators without a cited paper, each inhibits GNAQ: PITX2 [Cui2007, Wang]
- Signalling regulators without a cited paper, each activates (majority of sources) or inhibits GNAQ: PMP2 [Cui2007, Wang]
- EGR1 (Early growth response protein 1) induces transcription of GNAQ [ExTRI, GEREDB, HOCOMOCO, PAZAR, Pavlidis2021, DoRothEA confidence C; PMID 16995904, 18989526, 23802749]
- AR (Androgen receptor) regulates transcription of GNAQ [HTRIdb; PMID 20610535]
- FOXP3 (Forkhead box protein P3) regulates transcription of GNAQ [HTRIdb; PMID 20554955]
- HIF1A (Hypoxia-inducible factor 1-alpha) regulates transcription of GNAQ [HTRIdb; PMID 19828020]
- TP73 (Tumor protein p73) regulates transcription of GNAQ [HTRIdb; PMID 21245298]
- Phosphorylation at Ser53 by CDK5 [PhosphoSite]
- Binding partners, no direction known: GNB1 [Cui2007, HINT, Wang; PMID 33961781, 34556863, 35132089, 35271311, 35672283, 36724251, 37038975, 37286793]; GNGT1 [Cui2007, Wang]; NHERF1 [HPRD, Wang; PMID 12193606]; RIC8A [HINT, HPRD, Lit-BM-17; PMID 12509430, 16629901, 33961781, 12652642]; RIC8B [HPRD, Lit-BM-17; PMID 12652642]; TTC1 [HPRD, InnateDB; PMID 12748287]

Intercellular roles and location: intracellular, plasma membrane, receptor
SIGNOR pathways: Dopaminergic Synapse; GPCR_CRC; GPCR_HCC; Oxytocin signaling; Thyroid Hormone Metabolism
NetPath pathways: Corticotropin-releasing hormone (CRH); Gastrin; Ghrelin; Leptin; Thyroid-stimulating hormone (TSH)